Protein: Hcn1 (hyperpolarization activated cyclic nucleotide gated potassium channel 1)
Species: Mus musculus
Database: PhosphoSitePlus regulatory sites
Protein type: Membrane protein, integral; Membrane protein, multi-pass
UniProt: O88704

Modified sites with a known effect (2):
- S810 phosphorylation: EVRPLSAsQPSLPHE | function: molecular association, regulation | protein binding: 14-3-3 zeta (induced) | PMID 35679272
- S867 phosphorylation: VTLFRQMsSGAIPPN | function: molecular association, regulation | protein binding: 14-3-3 zeta (induced) | PMID 35679272
